Reaction: C101 Medium chain length aliphatic Polyhydroxyalkanote + H2O = Pre existent Polyhydroxyalkanoate granule + 3 Hydroxy 4Z decenic acid
Not balanced or not checked.
Compounds:
- C101 Medium chain length aliphatic Polyhydroxyalkanote (MNXM1092036; biggM:C101PAH)
- H2O (WATER; mnx:WATER), H2O, charge 0, SMILES [H]O[H]
- Pre existent Polyhydroxyalkanoate granule (MNXM1092425; biggM:PHAg)
- 3 Hydroxy 4Z decenic acid (MNXM1092430; biggM:R3hdec4e)

The same reaction in each source database:
- BiGG: H+ + Pre existent Polyhydroxyalkanoate granule + 3 Hydroxy 4Z decenic acid = H2O H2O + C101 Medium chain length aliphatic Polyhydroxyalkanote

Names: Poly 3 hydroxyalkanoate depolymerase C101

Source identifiers: BiGG PHADPC101
MetaNetX MNXR160583
